C1y-C5x:*-*:C1x+C1y+O1a-C1x+C1y+O5x
KEGG reaction class RC00154 (atom-type changes at the reaction centre, the different atoms and the matched atoms)

## Substrate-product pairs
GDP-4-dehydro-3,6-dideoxy-alpha-D-mannose / GDP-beta-L-colitose
2-Hydroxycyclohexan-1-one / trans-1,2-Cyclohexanediol
2-Hydroxy-4-isopropenylcyclohexane-1-carboxyl-CoA / 4-Isopropenyl-2-oxy-cyclohexanecarboxyl-CoA
(1R,2S,4R)-Neo-dihydrocarveol / (1R,4R)-Dihydrocarvone
Castasterone / 6alpha-Hydroxycastasterone
CDP-4-dehydro-3,6-dideoxy-D-glucose epimer / CDP-ascarylose
3-[(3aS,4S,7aS)-7a-Methyl-1,5-dioxo-octahydro-1H-inden-4-yl]propanoyl-CoA / 3-[(3aS,4S,5R,7aS)-5-Hydroxy-7a-methyl-1-oxooctahydro-1H-inden-4-yl]propanoyl-CoA
Ecgonine methyl ester / Ecgonone methyl ester
CDP-3,6-dideoxy-D-glucose / CDP-4-dehydro-3,6-dideoxy-D-glucose
ent-3beta-Hydroxycassa-12,15-dien-2-one / ent-Cassa-12,15-diene-2beta,3beta-diol
CDP-abequose / CDP-4-dehydro-3,6-dideoxy-D-glucose
Quinate / 3-Dehydroquinate
1-Deoxy-11-oxopentalenate / 1-Deoxy-11beta-hydroxypentalenate
(1S,2S,4R)-Iso-dihydrocarveol / (1S,4R)-Iso-dihydrocarvone
2-Deoxy-scyllo-inosamine / 3-Amino-2,3-dideoxy-scyllo-inosose
(1S,4S)-4-Hydroxy-3-oxocyclohexane-1-carboxylate / (1S,3R,4S)-3,4-Dihydroxycyclohexane-1-carboxylate
(+)-Neomenthol / (-)-Menthone
(1R,2R,4R)-Dihydrocarveol / (1R,4R)-Dihydrocarvone
6-Keto-prostaglandin F1alpha / 6-Keto-prostaglandin E1
11beta-Hydroxyandrost-4-ene-3,17-dione / Adrenosterone
L-Dihydroanticapsin / L-Anticapsin
4alpha-Methyl-5alpha-cholest-7-en-3-one / Lophenol
Aclacinomycin N / Aclacinomycin A
4'-Oxonebramine / Nebramine
3-Dehydroecdysone / 3-Epiecdysone
(1S,2R,4R)-Neoiso-dihydrocarveol / (1S,4R)-Iso-dihydrocarvone
4alpha-Methylzymosterol / 3-Keto-4-methylzymosterol
(1S,4S)-Dihydrocarvone / (1S,2R,4S)-Neo-dihydrocarveol
Tetrahydrocorticosterone / 3alpha,21-Dihydroxy-5beta-pregnane-11,20-dione
1,6-Dihydrocarveol / Dihydrocarvone
2-Hydroxycyclohexan-1-one / cis-1,2-Cyclohexanediol
(1R,2R,4S)-Iso-dihydrocarveol / (1R,4S)-Iso-dihydrocarvone
Corticosterone / 11-Dehydrocorticosterone
Ecdysone / 3-Dehydroecdysone
(+)-Thujan-3-one / (+)-Thujan-3-ol
1,5-Anhydro-D-fructose / 1,5-Anhydro-D-mannitol
(1S,2S,4S)-Dihydrocarveol / (1S,4S)-Dihydrocarvone
Cortisol / Cortisone
(+)-Bornane-2,5-dione / (+)-exo-5-Hydroxycamphor
Prostaglandin D2 / 11-epi-Prostaglandin F2alpha
(-)-Bornane-2,5-dione / (-)-3-exo-Hydroxycamphor
2,6-Dihydroxycyclohexane-1-carbonyl-CoA / 2-Hydroxy-6-oxocyclohexane-1-carbonyl-CoA
7-Oxosteroid / 7beta-Hydroxysteroid
2-Hydroxycyclohexane-1-carbonyl-CoA / 2-Oxocyclohexane-1-carbonyl-CoA
5-epi-Valiolone 7-phosphate / 5-epi-Valiolol 7-phosphate
(1R,2S,4S)-Neoiso-dihydrocarveol / (1R,4S)-Iso-dihydrocarvone
Prostaglandin E2 / Prostaglandin F2alpha
6alpha-Hydroxycampestanol / 6-Oxocampestanol
(-)-Menthol / (-)-Menthone
Cycloeucalenol / Cycloeucalenone
1,5-Anhydro-D-fructose / 1,5-Anhydro-D-glucitol
Cholic acid / 7-Oxodeoxycholate
Prostaglandin F2alpha / Prostaglandin D2

## Reactions
GDP-beta-L-colitose + NAD+ <=> GDP-4-dehydro-3,6-dideoxy-alpha-D-mannose + NADH + H+ (R10420)
trans-1,2-Cyclohexanediol + NAD+ <=> 2-Hydroxycyclohexan-1-one + NADH + H+ (R03279)
2-Hydroxy-4-isopropenylcyclohexane-1-carboxyl-CoA + Acceptor <=> 4-Isopropenyl-2-oxy-cyclohexanecarboxyl-CoA + Reduced acceptor (R06370)
(1R,2S,4R)-Neo-dihydrocarveol + NAD+ <=> (1R,4R)-Dihydrocarvone + NADH + H+ (R06378)
6alpha-Hydroxycastasterone + Oxygen + [Reduced NADPH---hemoprotein reductase] <=> Castasterone + 2 H2O + [Oxidized NADPH---hemoprotein reductase] (R07451)
CDP-4-dehydro-3,6-dideoxy-D-glucose epimer + NADPH + H+ <=> CDP-ascarylose + NADP+ (R08710)
3-[(3aS,4S,7aS)-7a-Methyl-1,5-dioxo-octahydro-1H-inden-4-yl]propanoyl-CoA <=> 3-[(3aS,4S,5R,7aS)-5-Hydroxy-7a-methyl-1-oxooctahydro-1H-inden-4-yl]propanoyl-CoA (R13475)
Ecgonine methyl ester + NADP+ <=> Ecgonone methyl ester + NADPH + H+ (R10114)
CDP-3,6-dideoxy-D-glucose + NADP+ <=> CDP-4-dehydro-3,6-dideoxy-D-glucose + NADPH + H+ (R04265)
ent-Cassa-12,15-diene-2beta,3beta-diol + [Reduced NADPH---hemoprotein reductase] + Oxygen <=> ent-3beta-Hydroxycassa-12,15-dien-2-one + [Oxidized NADPH---hemoprotein reductase] + 2 H2O (R11986)
CDP-4-dehydro-3,6-dideoxy-D-glucose epimer + NADH + H+ <=> CDP-ascarylose + NAD+ (R08709)
CDP-4-dehydro-3,6-dideoxy-D-glucose + NADPH + H+ <=> CDP-abequose + NADP+ (R08711)
Quinate + PQQ <=> PQQH2 + 3-Dehydroquinate (R01873)
1-Deoxy-11beta-hydroxypentalenate + NAD+ <=> 1-Deoxy-11-oxopentalenate + NADH + H+ (R10156)
(1S,2S,4R)-Iso-dihydrocarveol + NAD+ <=> (1S,4R)-Iso-dihydrocarvone + NADH + H+ (R06382)
2-Deoxy-scyllo-inosamine + NADP+ <=> 3-Amino-2,3-dideoxy-scyllo-inosose + NADPH + H+ (R10130)
(1S,3R,4S)-3,4-Dihydroxycyclohexane-1-carboxylate + NAD+ <=> (1S,4S)-4-Hydroxy-3-oxocyclohexane-1-carboxylate + NADH + H+ (R05315)
(+)-Neomenthol + NADP+ <=> (-)-Menthone + NADPH + H+ (R02548)
(1R,2R,4R)-Dihydrocarveol + NAD+ <=> (1R,4R)-Dihydrocarvone + NADH + H+ (R06376)
6-Keto-prostaglandin F1alpha + Acceptor <=> 6-Keto-prostaglandin E1 + Reduced acceptor (R05059)
11beta-Hydroxyandrost-4-ene-3,17-dione + NADP+ <=> Adrenosterone + NADPH + H+ (R04758)
L-Dihydroanticapsin + NAD+ <=> L-Anticapsin + NADH + H+ (R10917)
Lophenol + NADP+ <=> 4alpha-Methyl-5alpha-cholest-7-en-3-one + NADPH + H+ (R05691)
Aclacinomycin N + Oxygen <=> Aclacinomycin A + Hydrogen peroxide (R09334)
4'-Oxonebramine + NADPH + H+ <=> Nebramine + NADP+ (R11277)
2-Deoxy-scyllo-inosamine + S-Adenosyl-L-methionine <=> 3-Amino-2,3-dideoxy-scyllo-inosose + L-Methionine + 5'-Deoxyadenosine (R08893)
3-Dehydroecdysone + NADH + H+ <=> 3-Epiecdysone + NAD+ (R08140)
(1S,2R,4R)-Neoiso-dihydrocarveol + NAD+ <=> (1S,4R)-Iso-dihydrocarvone + NADH + H+ (R06384)
3-Keto-4-methylzymosterol + NADPH + H+ <=> 4alpha-Methylzymosterol + NADP+ (R07495)
(1S,2R,4S)-Neo-dihydrocarveol + NAD+ <=> (1S,4S)-Dihydrocarvone + NADH + H+ (R06385)
Tetrahydrocorticosterone + NADP+ <=> 3alpha,21-Dihydroxy-5beta-pregnane-11,20-dione + NADPH + H+ (R04840)
1,6-Dihydrocarveol + NAD+ <=> Dihydrocarvone + NADH + H+ (R08918)
Quinate + Quinone <=> 3-Dehydroquinate + Hydroquinone (R09322)
cis-1,2-Cyclohexanediol + NAD+ <=> 2-Hydroxycyclohexan-1-one + NADH (R06621)
Quinate + NADP+ <=> 3-Dehydroquinate + NADPH + H+ (R06846)
(1R,2R,4S)-Iso-dihydrocarveol + NAD+ <=> (1R,4S)-Iso-dihydrocarvone + NADH + H+ (R06377)
Corticosterone + NAD+ <=> 11-Dehydrocorticosterone + NADH + H+ (R03847)
3-Dehydroecdysone + NADH + H+ <=> Ecdysone + NAD+ (R08141)
(+)-Thujan-3-ol + NADP+ <=> (+)-Thujan-3-one + NADPH + H+ (R09987)
(+)-Thujan-3-ol + NAD+ <=> (+)-Thujan-3-one + NADH + H+ (R09986)
GDP-beta-L-colitose + NADP+ <=> GDP-4-dehydro-3,6-dideoxy-alpha-D-mannose + NADPH + H+ (R10421)
2-Deoxy-scyllo-inosamine + NAD+ <=> 3-Amino-2,3-dideoxy-scyllo-inosose + NADH + H+ (R08892)
Corticosterone + NADP+ <=> 11-Dehydrocorticosterone + NADPH + H+ (R03848)
1,5-Anhydro-D-mannitol + NADP+ <=> 1,5-Anhydro-D-fructose + NADPH + H+ (R08194)
(1S,2S,4S)-Dihydrocarveol + NAD+ <=> (1S,4S)-Dihydrocarvone + NADH + H+ (R06383)
Cortisol + NADP+ <=> Cortisone + NADPH + H+ (R02836)
(+)-exo-5-Hydroxycamphor + NAD+ <=> (+)-Bornane-2,5-dione + NADH + H+ (R10021)
11-epi-Prostaglandin F2alpha + NADP+ <=> Prostaglandin D2 + H+ + NADPH (R02799)
(-)-3-exo-Hydroxycamphor + NAD+ <=> (-)-Bornane-2,5-dione + NADH + H+ (R13093)
2,6-Dihydroxycyclohexane-1-carbonyl-CoA + Acceptor <=> 2-Hydroxy-6-oxocyclohexane-1-carbonyl-CoA + Reduced acceptor (R05583)
7beta-Hydroxysteroid + NADP+ <=> 7-Oxosteroid + NADPH + H+ (R03753)
Ecdysone + Oxygen <=> 3-Dehydroecdysone + Hydrogen peroxide (R02373)
2-Hydroxycyclohexane-1-carbonyl-CoA + NAD+ <=> 2-Oxocyclohexane-1-carbonyl-CoA + NADH + H+ (R05582)
5-epi-Valiolone 7-phosphate + NADH + H+ <=> 5-epi-Valiolol 7-phosphate + NAD+ (R11243)
Cortisol + NAD+ <=> Cortisone + NADH + H+ (R02834)
(1R,2S,4S)-Neoiso-dihydrocarveol + NAD+ <=> (1R,4S)-Iso-dihydrocarvone + NADH + H+ (R06379)
Prostaglandin F2alpha + NADP+ <=> Prostaglandin E2 + NADPH + H+ (R02581)
6alpha-Hydroxycampestanol <=> 6-Oxocampestanol (R07468)
(-)-Menthol + NADP+ <=> (-)-Menthone + NADPH + H+ (R02177)
Cycloeucalenone + NADPH + H+ <=> Cycloeucalenol + NADP+ (R12399)
1,5-Anhydro-D-glucitol + NADP+ <=> 1,5-Anhydro-D-fructose + NADPH + H+ (R05682)
Cholic acid + NAD+ <=> 7-Oxodeoxycholate + NADH + H+ (R02792)
Prostaglandin F2alpha + NADP+ <=> Prostaglandin D2 + NADPH + H+ (R02684)
Quinate + NAD+ <=> 3-Dehydroquinate + NADH + H+ (R01872)

## Pathways
Steroid biosynthesis (rn00100)
Steroid hormone biosynthesis (rn00140)
Benzoate degradation (rn00362)
Phenylalanine, tyrosine and tryptophan biosynthesis (rn00400)
Neomycin, kanamycin and gentamicin biosynthesis (rn00524)
Acarbose and validamycin biosynthesis (rn00525)
Biosynthesis of various nucleotide sugars (rn00541)
Arachidonic acid metabolism (rn00590)
Monoterpenoid biosynthesis (rn00902)
Limonene degradation (rn00903)
Brassinosteroid biosynthesis (rn00905)
Pinene, camphor and geraniol degradation (rn00907)
Caprolactam degradation (rn00930)
Tropane, piperidine and pyridine alkaloid biosynthesis (rn00960)
Insect hormone biosynthesis (rn00981)
Steroid degradation (rn00984)
Biosynthesis of various antibiotics (rn00998)
Biosynthesis of type II polyketide products (rn01057)
Metabolic pathways (rn01100)
Biosynthesis of secondary metabolites (rn01110)
Microbial metabolism in diverse environments (rn01120)
Degradation of aromatic compounds (rn01220)
Biosynthesis of nucleotide sugars (rn01250)

## Orthologs
corticosteroid 11-beta-dehydrogenase isozyme 2 [EC:1.1.1.-] (K00071)
carbonyl reductase 1 [EC:1.1.1.184 1.1.1.189 1.1.1.197] (K00079)
carbonyl reductase 2 [EC:1.1.1.184] (K00081)
carbonyl reductase 3 [EC:1.1.1.184] (K00084)
aldo-keto reductase family 1 member C3 [EC:1.1.1.51 1.1.1.188 1.1.1.213 1.1.1.357] (K04119)
quinate dehydrogenase (quinone) [EC:1.1.5.8] (K05358)
quinate/shikimate dehydrogenase [EC:1.1.1.282] (K05887)
2-hydroxycyclohexanecarboxyl-CoA dehydrogenase [EC:1.1.1.-] (K07535)
quinate dehydrogenase [EC:1.1.1.24] (K09484)
brassinosteroid 6-oxygenase [EC:1.14.14.179] (K09590)
3-keto steroid reductase [EC:1.1.1.270] (K09827)
ecdysone oxidase [EC:1.1.3.16] (K10724)
CDP-paratose synthetase [EC:1.1.1.342] (K12453)
CDP-abequose synthase [EC:1.1.1.341] (K12455)
brassinosteroid 6-oxygenase / brassinolide synthase [EC:1.14.14.179 1.14.14.180] (K12640)
17beta-estradiol 17-dehydrogenase / 3beta-hydroxysteroid 3-dehydrogenase [EC:1.1.1.62 1.1.1.270] (K13373)
2-deoxy-scyllo-inosamine dehydrogenase [EC:1.1.1.329] (K13548)
2-deoxy-scyllo-inosamine dehydrogenase (SAM-dependent) [EC:1.1.99.38] (K13549)
(-)-menthol dehydrogenase [EC:1.1.1.207] (K15094)
(+)-neomenthol dehydrogenase [EC:1.1.1.208] (K15095)
corticosteroid 11-beta-dehydrogenase isozyme 1 [EC:1.1.1.146] (K15680)
CDP-3, 6-dideoxy-D-glycero-L-glycero-4-hexulose-4-reductase [EC:1.1.1.-] (K15858)
aclacinomycin-N/aclacinomycin-A oxidase [EC:1.1.3.45 1.3.3.14] (K15949)
1-deoxy-11beta-hydroxypentalenate dehydrogenase [EC:1.1.1.340] (K17747)
dihydroanticapsin dehydrogenase [EC:1.1.1.385] (K19548)
CDP-abequose synthase [EC:1.1.1.341] (K19632)
5-exo-hydroxycamphor dehydrogenase [EC:1.1.1.327] (K19649)
methylecgonone reductase [EC:1.1.1.334] (K19651)
2-epi-valiolone-7-phosphate 1-reductase [EC:1.1.1.-] (K20424)
NADP-dependent dehydrogenase [EC:1.1.1.-] (K20576)
GDP-L-colitose synthase [EC:1.1.1.356] (K21130)
quinate/shikimate dehydrogenase (NAD+) [EC:1.1.1.24] (K25901)
brassinosteroid 6-oxygenase / brassinolide synthase [EC:1.14.14.179 1.14.14.180] (K25959)
hydroxylacyl dehydrogenase [EC:1.1.-.-] (K28220)
